EC 2.7.1.30: glycerol kinase (BRENDA) (part 4 of 5)
Reaction: ATP + glycerol = ADP + sn-glycerol 3-phosphate

Protein in Epidermophyton floccosum: studied in [Kasinathan 1984, Khuller 1983]
Substrates and products in Epidermophyton floccosum: ATP + glycerol -> ADP + sn-glycerol 3-phosphate [Kasinathan 1984, Khuller 1983]; UTP + glycerol -> UDP + glycerol 3-phosphate [Kasinathan 1984]
Metals and ions in Epidermophyton floccosum: Mg2+ (required) [Khuller 1983]; Mg2+ (other metal ions cannot substitute for Mg2+) [Khuller 1983]; Mg2+ (maximum with 2.5 mM Mg2+) [Khuller 1983]; other metal ions cannot substitute for Mg2+ [Khuller 1983]
Inhibitors (-) in Epidermophyton floccosum: glucose (not) [Kasinathan 1984]; fructose 1,6-diphosphate (not) [Khuller 1983]; glucose [Khuller 1983]; glucose 6-phosphate (not) [Khuller 1983]; glycerol 3-phosphate [Khuller 1983]
KM in Epidermophyton floccosum: 0.18 mM for glycerol [Khuller 1983]; 1.8 mM for ATP [Khuller 1983]
Localisation in Epidermophyton floccosum: cytosol [Kasinathan 1984, Khuller 1983]
pH optimum in Epidermophyton floccosum: 10.5 [Kasinathan 1984]

Protein in Nannizzia gypsea: studied in [Kasinathan 1984]
Reaction and mechanism in Nannizzia gypsea: ATP + glycerol = ADP + sn-glycerol 3-phosphate (ping-pong mechanism) [Kasinathan 1984]
Natural substrates and products in Nannizzia gypsea: ATP + glycerol -> ? (key enzyme for glycerol use in phospholipid synthesis) [Kasinathan 1984]
Substrates and products in Nannizzia gypsea: ATP + glycerol -> ADP + sn-glycerol 3-phosphate [Kasinathan 1984]; CTP + glycerol -> CDP + glycerol 3-phosphate [Kasinathan 1984]; GTP + glycerol -> GDP + glycerol 3-phosphate [Kasinathan 1984]; TTP + glycerol -> TDP + glycerol 3-phosphate [Kasinathan 1984]; UTP + glycerol -> UDP + glycerol 3-phosphate [Kasinathan 1984]
Metals and ions in Nannizzia gypsea: (NH4)2SO4 (activates) [Kasinathan 1984]
Inhibitors (-) in Nannizzia gypsea: fructose 1,6-diphosphate [Kasinathan 1984]; glucose (not) [Kasinathan 1984]; glucose 6-phosphate [Kasinathan 1984]
Localisation in Nannizzia gypsea: cytosol [Kasinathan 1984]
Molecular weight in Nannizzia gypsea: 45000 Da [Kasinathan 1984]
pH optimum in Nannizzia gypsea: 8 [Kasinathan 1984]
Stability in Nannizzia gypsea: (NH4)2SO4 stabilizes [Kasinathan 1984]

Protein in Trypanosoma brucei rhodesiense: gk (D3KVM4) [Balogun 2017]
Reaction and mechanism in Trypanosoma brucei rhodesiense: ATP + glycerol = ADP + sn-glycerol 3-phosphate (the structure of the TGK-pNPP complex, and structure-guided mutagenesis implicate that enzyme residue T276 is important for the catalysis. The enzyme is a bifunctional kinase/phosphatase. Proposed catalytic mechanism for the phosphatase activity of TbgGK) [Balogun 2017]
Natural substrates and products in Trypanosoma brucei rhodesiense: ATP + glycerol -> ADP + sn-glycerol 3-phosphate [Balogun 2017]
Substrates and products in Trypanosoma brucei rhodesiense: in addition to its widely known and expected phosphotransferase (class II) activity, TbgGK can efficiently facilitate the hydrolytic cleavage of phosphoric anhydride bonds (a class III property). 4-Nitrophenylphosphate (pNPP) dephosphorylation is TbgGK-mediated, LC-MS analysis of the TbgGK-catalyzed dephosphorylation of its physiological substrate [Balogun 2017]
Metals and ions in Trypanosoma brucei rhodesiense: Mg2+ (required) [Balogun 2017]
Inhibitors (-) in Trypanosoma brucei rhodesiense: ADP (competitive inhibition of the phosphatase activity) [Balogun 2017]; sn-glycerol 3-phosphate (shows both competitive and non-competitive mixed-type inhibition) [Balogun 2017]
KM in Trypanosoma brucei rhodesiense: classical Michaelis-Menten kinetic pattern for the phosphatase reaction [Balogun 2017]
Function in Trypanosoma brucei rhodesiense: evolution (although there are two African human pathogenic Trypanosoma subspecies: Trypanosoma brucei gambiense (Tbg) and Trypanosoma brucei rhodesiense (Tbr), it is reported in that the amino acid sequences of their GKs are exactly identical. Hence, TbgGK represents the glycerol kinase of both subspecies) [Balogun 2017]; the enzyme uses a common catalytic site for both activities, phosphatase and kinase [Balogun 2017]
pH optimum in Trypanosoma brucei rhodesiense: 5 (recombinant enzyme, the pH optima of the phosphatase and kinase activities coincide, but the kinase activity is 7fold higher and also evident over a wider range of pH values (pH 5 to 8)) [Balogun 2017]
pH range in Trypanosoma brucei rhodesiense: 5-8 (kinase activity) [Balogun 2017]
Temperature optimum in Trypanosoma brucei rhodesiense: 37 °C (recombinant enzyme, phosphatase activity) [Balogun 2017]
Crystal structure in Trypanosoma brucei rhodesiense: purified recombinant His6-tagged enzyme in complex with pNPP, sitting drop method, mixing of 0.001 ml of 5 mg/mL TbgGK in 10 mM MgSO4, 20 mM NaCl, 0.001% glycerol and 10 mM MOPS, pH 6.8, with 0.001 ml of 11% 1,6-hexanediol, 25% PEG 400, and 0.1 M HEPES, pH 7.5, at 20°C, crystals of the TbgGK-pNPP complex are obtained by soaking TbgGK crystals in a cryoprotectant solution containing 5.5% 1,6-hexanediol, 40% PEG 400, and 0.1 M HEPES, pH 7.5, that is supplemented with 20 mM pNPP, at 20°C, for 6-14 h, X-ray diffraction structure determination and analysis, molecular replacement method using the protein structure of the TbgGK-ADP complex (PDB ID 3WXL) as a search model [Balogun 2017]
Cloning in Trypanosoma brucei rhodesiense: recombinant expression of N-terminally His6-tagged enzyme in Escherichia coli strain JM109 [Balogun 2017]
Purification in Trypanosoma brucei rhodesiense: recombinant N-terminally His6-tagged enzyme from Escherichia coli strain JM109 by nickel affinity chromatography and gel filtration [Balogun 2017]

Protein in Thermus thermophilus: studied in [Darbon 1999, Huang 1997]
Substrates and products in Thermus thermophilus: ATP + glycerol -> ADP + sn-glycerol 3-phosphate [Darbon 1999, Huang 1997]
Inhibitors (-) in Thermus thermophilus: HgCl2 [Huang 1997]; Mn2+ [Huang 1997]; p-chloromercuribenzoate [Huang 1997]
KM in Thermus thermophilus: 0.038 mM for ATP [Huang 1997]; 0.162 mM for glycerol [Huang 1997]
Post-translational modification in Thermus thermophilus: phosphoprotein (can be phosphorylated causing slight increase in activity) [Darbon 1999]
Subunits in Thermus thermophilus: tetramer (4 * 58000, SDS-PAGE) [Huang 1997]
Molecular weight in Thermus thermophilus: 58000 Da (4 * 58000, SDS-PAGE) [Huang 1997]; 220000 Da (gel filtration) [Huang 1997]
pH optimum in Thermus thermophilus: 9-9.5 [Huang 1997]
Temperature optimum in Thermus thermophilus: 50-70 °C [Huang 1997]
Thermal stability in Thermus thermophilus: 68 °C (30 min, pH 7.5, 50% activity) [Huang 1997]
Purification in Thermus thermophilus: recombinant enzyme [Darbon 1999]

Protein in Columba sp.: pigeon [Thorner 1973a]
Substrates and products in Columba sp.: ATP + glycerol -> ADP + sn-glycerol 3-phosphate (enzyme can utilize only ATP as phosphoryl group donor) [Thorner 1973a]
Inhibitors (-) in Columba sp.: glycerol 3-phosphate [Thorner 1973a]
Localisation in Columba sp.: cytosol (described in the most tissues) [Thorner 1973a]
Source tissue in Columba sp.: liver [Thorner 1973a]; enzyme activity in various tissues [Thorner 1973a]; muscle [Thorner 1973a]
pH stability in Columba sp.: 5 (0°C, 6 h, without glycerol, completely stable) [Thorner 1973a]; 7 (0°C, 6 h, without glycerol, 90% loss of activity) [Thorner 1973a]
Thermal stability in Columba sp.: 60 °C (in presence of 10 mM glycerol and 1 mM EDTA almost all glycerol kinases can be heated for prolonged periods) [Thorner 1973a]; 70 °C [Thorner 1973a]
Stability in Columba sp.: pigeon liver enzyme is sensitive to extreme dilution but can be stabilized by addition of 0.01% bovine serum albumin [Thorner 1973a]
Storage in Columba sp.: -20°C, pH 5.0, partially purified enzymes have half-lives of several weeks to months [Thorner 1973a]
Oxidation stability in Columba sp.: susceptible to inactivation by oxidation of sulfhydryl groups [Thorner 1973a]

Protein in Mycobacterium tuberculosis: studied in [Thorner 1973a]; glpK (P9WPK1) [Bellerose 2019]
Substrates and products in Mycobacterium tuberculosis: ATP + glycerol -> ADP + sn-glycerol 3-phosphate (enzyme can utilize only ATP as phosphoryl group donor) [Thorner 1973a]
Inhibitors (-) in Mycobacterium tuberculosis: glycerol 3-phosphate [Thorner 1973a]
Function in Mycobacterium tuberculosis: malfunction (frequently observed variation in the glpK coding sequence produces a drug-tolerant phenotype that can reduce antibiotic efficacy and may contribute to the evolution of resistance. Common variation in a homopolymeric region in the glpK gene is associated with drug resistance in clinical isolates. Glycerol catabolic defects are associated with extensive drug resistance in Korea. A panel of Korean Mycobacterium tuberculosis isolates that vary in drug sensitivity profiles, from fully sensitive strains to extensively evolved clones that are phenotypically resistant to more than ten different antibiotics. GlpK frameshift mutations are common in Mycobacterium tuberculosis isolates and associated with drug resistance in Peru) [Bellerose 2019]; metabolism (Mycobacterium tuberculosis genes that alter the rate of bacterial clearance in drug-treated mice. Several functionally distinct bacterial genes are found to alter bacterial clearance, and prominent among these is the glpK gene that encodes the glycerol-3-kinase enzyme that is necessary for glycerol catabolism. Growth on glycerol generally increases the sensitivity of Mycobacterium tuberculosis to antibiotics in vitro, and glpK-deficient bacteria persist during antibiotic treatment in vivo, particularly during exposure to pyrazinamide-containing regimens. Reversible high-frequency variation in carbon metabolic pathways can produce phenotypically drug-tolerant clones and have a role in the development of resistance. The glycerol metabolism increases drug efficacy in vitro and during murine infection, overview) [Bellerose 2019]
Localisation in Mycobacterium tuberculosis: cytosol (described in the most tissues) [Thorner 1973a]
Source tissue in Mycobacterium tuberculosis: enzyme activity in various tissues [Thorner 1973a]
Variants in Mycobacterium tuberculosis: frameshift mutations in a hypervariable homopolymeric region of the glpK gene are a specific marker of multidrug resistance in clinical Mycobacterium tuberculosis isolates, and these loss-of-function alleles are also enriched in extensively drug-resistant clones. Reversible high-frequency variation in carbon metabolic pathways can produce phenotypically drug-tolerant clones and have a role in the development of resistance. Construction of a DELTAglpK mutant, that is significantly less sensitive to isoniazid (INH) and rifampin (RIF) than the wild-type or the complemented mutant [Bellerose 2019]
Thermal stability in Mycobacterium tuberculosis: 60 °C (in presence of 10 mM glycerol and 1 mM EDTA almost all glycerol kinases can be heated for prolonged periods) [Thorner 1973a]; 70 °C [Thorner 1973a]
Cloning in Mycobacterium tuberculosis: gene glpK, genotyping [Bellerose 2019]
Application in Mycobacterium tuberculosis: diagnostics (frameshift mutations in a hypervariable homopolymeric region of the glpK gene are a specific marker of multidrug resistance in clinical Mycobacterium tuberculosis isolates, and these loss-of-function alleles are also enriched in extensively drug-resistant clones. Drug examples are isoniazid (INH), rifampin (RIF), pyrazinamide (PZA), and ethambutol (EMB)) [Bellerose 2019]
Names used in Mycobacterium tuberculosis: GLPK [Bellerose 2019]

Protein in Debaryomyces hansenii: studied in [Nilsson 1989]
Substrates and products in Debaryomyces hansenii: ATP + glycerol => ADP + sn-glycerol 3-phosphate (only glycerol active as phosphoryl group acceptor) [Nilsson 1989]; CTP + glycerol -> CDP + glycerol 3-phosphate (14% of the activity with ATP) [Nilsson 1989]; UTP + glycerol -> UDP + glycerol 3-phosphate (7% of the activity with ATP) [Nilsson 1989]
Metals and ions in Debaryomyces hansenii: KCl (stimulates) [Nilsson 1989]
Inhibitors (-) in Debaryomyces hansenii: (NH4)2SO4 [Nilsson 1989]; ADP (product inhibition) [Nilsson 1989]; AMP [Nilsson 1989]; fructose 1,6-diphosphate (weak inhibition) [Nilsson 1989]; Na2SO4 [Nilsson 1989]; NaCl [Nilsson 1989]
Specific activity in Debaryomyces hansenii: 177 µmol/min/mg (pH 7.5, 25°C) [Nilsson 1989]
Molecular weight in Debaryomyces hansenii: 236000 Da (gel filtration) [Nilsson 1989]
pH optimum in Debaryomyces hansenii: 7-8 [Nilsson 1989]

Protein in Culex quinquefasciatus: studied in [Ramabrahmam 1983]
Substrates and products in Culex quinquefasciatus: ATP + glycerol -> ADP + sn-glycerol 3-phosphate [Ramabrahmam 1983]; CTP + glycerol -> CDP + glycerol 3-phosphate [Ramabrahmam 1983]; ITP + glycerol -> IDP + glycerol 3-phosphate [Ramabrahmam 1983]
Metals and ions in Culex quinquefasciatus: Mg2+ (required) [Ramabrahmam 1983]
Inhibitors (-) in Culex quinquefasciatus: ADP [Ramabrahmam 1983]; AMP [Ramabrahmam 1983]; N-ethylmaleimide [Ramabrahmam 1983]; p-chloromercuribenzoate (glutathione protects) [Ramabrahmam 1983]
Localisation in Culex quinquefasciatus: mitochondrion [Ramabrahmam 1983]
Source tissue in Culex quinquefasciatus: larva (4th instar larvae) [Ramabrahmam 1983]
pH optimum in Culex quinquefasciatus: 7 (and pH 10.0) [Ramabrahmam 1983]; 10 (and pH 7.0) [Ramabrahmam 1983]

Protein in Trypanosoma congolense: Q75T26 [Ohashi-Suzuki 2011]
Substrates and products in Trypanosoma congolense: ADP + sn-glycerol 3-phosphate <=> ATP + glycerol [Ohashi-Suzuki 2011]; ATP + glycerol <=> ADP + sn-glycerol 3-phosphate [Ohashi-Suzuki 2011]
Inhibitors (-) in Trypanosoma congolense: glycerol (inhibitor of the glycerol kinase reverse reaction) [Ohashi-Suzuki 2011]
KM in Trypanosoma congolense: 0.24 mM for ADP (in 0.1 M MOPS buffer (pH 6.8) containing 1 mM EDTA, 5 mM MgSO4, temperature not specified in the publication) [Ohashi-Suzuki 2011]; 1.09 mM for sn-glycerol 3-phosphate (in 0.1 M MOPS buffer (pH 6.8) containing 1 mM EDTA, 5 mM MgSO4, temperature not specified in the publication) [Ohashi-Suzuki 2011]
Localisation in Trypanosoma congolense: glycosome [Ohashi-Suzuki 2011]
Subunits in Trypanosoma congolense: x * 50000, SDS-PAGE [Ohashi-Suzuki 2011]; x * 56200, calculated from amino acid sequence [Ohashi-Suzuki 2011]
Molecular weight in Trypanosoma congolense: 50000 Da (x * 50000, SDS-PAGE) [Ohashi-Suzuki 2011]; 56200 Da (x * 56200, calculated from amino acid sequence) [Ohashi-Suzuki 2011]
Cloning in Trypanosoma congolense: expressed in Escherichia coli [Ohashi-Suzuki 2011]
Purification in Trypanosoma congolense: nickel affinity column chromatography [Ohashi-Suzuki 2011]

Protein in Trypanosoma vivax: B0I530 [Ohashi-Suzuki 2011]
Substrates and products in Trypanosoma vivax: ADP + sn-glycerol 3-phosphate <=> ATP + glycerol [Ohashi-Suzuki 2011]; ATP + glycerol <=> ADP + sn-glycerol 3-phosphate [Ohashi-Suzuki 2011]
Inhibitors (-) in Trypanosoma vivax: glycerol (inhibitor of the glycerol kinase reverse reaction) [Ohashi-Suzuki 2011]
KM in Trypanosoma vivax: 0.69 mM for ADP (in 0.1 M MOPS buffer (pH 6.8) containing 1 mM EDTA, 5 mM MgSO4, temperature not specified in the publication) [Ohashi-Suzuki 2011]; 1.37 mM for sn-glycerol 3-phosphate (in 0.1 M MOPS buffer (pH 6.8) containing 1 mM EDTA, 5 mM MgSO4, temperature not specified in the publication) [Ohashi-Suzuki 2011]
Localisation in Trypanosoma vivax: glycosome [Ohashi-Suzuki 2011]
Subunits in Trypanosoma vivax: x * 50000, SDS-PAGE [Ohashi-Suzuki 2011]; x * 54600, calculated from amino acid sequence [Ohashi-Suzuki 2011]
Molecular weight in Trypanosoma vivax: 50000 Da (x * 50000, SDS-PAGE) [Ohashi-Suzuki 2011]; 54600 Da (x * 54600, calculated from amino acid sequence) [Ohashi-Suzuki 2011]
Cloning in Trypanosoma vivax: expressed in Escherichia coli [Ohashi-Suzuki 2011]
Purification in Trypanosoma vivax: nickel affinity column chromatography [Ohashi-Suzuki 2011]

Protein in Elizabethkingia meningoseptica: studied in [Sakasegawa 2001, Sakasegawa 2002, Sakasegawa 1998]
Substrates and products in Elizabethkingia meningoseptica: ATP + glycerol -> ADP + sn-glycerol 3-phosphate [Sakasegawa 2001]
KM in Elizabethkingia meningoseptica: 0.03 mM for ATP [Sakasegawa 2001]; 0.088 mM for glycerol [Sakasegawa 2001]
Variants in Elizabethkingia meningoseptica: S329D (increase in thermostability, increase in Km by 100%) [Sakasegawa 2001]; S329D (mechanism of stabilization) [Sakasegawa 2002]; S414N (increased thermostability, mechanism of stabilization) [Sakasegawa 2002]
Subunits in Elizabethkingia meningoseptica: tetramer (4 * 50000, SDS-PAGE) [Sakasegawa 1998]
Molecular weight in Elizabethkingia meningoseptica: 50000 Da (4 * 50000, SDS-PAGE) [Sakasegawa 1998]; 200000 Da (gel filtration) [Sakasegawa 1998]
Thermal stability in Elizabethkingia meningoseptica: 37 °C (2 weeks, stable) [Sakasegawa 1998]; 65 °C (10 min, stable) [Sakasegawa 1998]

Protein in Plasmodium falciparum: Q8IDI4 [Schnick 2009]
Substrates and products in Plasmodium falciparum: glycerol + ATP -> sn-glycerol 3-phosphate + ADP [Schnick 2009]
Inhibitors (-) in Plasmodium falciparum: not regulated by fructose-1,6-bisphosphate [Schnick 2009]
KM in Plasmodium falciparum: 0.018 mM for glycerol [Schnick 2009]; 0.021 mM for ATP [Schnick 2009]
Specific activity in Plasmodium falciparum: 15.5 µmol/min/mg (for glycerol) [Schnick 2009]; 18.3 µmol/min/mg (for ATP) [Schnick 2009]
Expression in Plasmodium falciparum: up-regulated (upregulated in sexual blood stage parasite) [Schnick 2009]
Subunits in Plasmodium falciparum: homodimer (2 x 57289 (501 residues plus an additional six N-terminal residues from the linker region), mass spectrometry) [Schnick 2009]
Cloning in Plasmodium falciparum: expressed in Escherichia coli as a fusion protein with maltose-binding protein [Schnick 2009]
Names used in Plasmodium falciparum: ATP:glycerol-3-phosphotransferase [Schnick 2009]; glycerol kinase [Schnick 2009]

Protein in Plutella xylostella: diamondback moth [Park 2014]
Natural substrates and products in Plutella xylostella: ATP + glycerol -> ADP + sn-glycerol 3-phosphate [Park 2014]
Expression in Plutella xylostella: up-regulated (isoform GK1 expression is significantly enhanced by exposure to 4°C) [Park 2014]
Source tissue in Plutella xylostella: epidermis [Park 2014]; fat body [Park 2014]; gut [Park 2014]; hemocyte [Park 2014]; larva [Park 2014]
Names used in Plutella xylostella: GK1 (isoform) [Park 2014]; GK2 (isoform) [Park 2014]; GK3 (isoform) [Park 2014]; GK4 (isoform) [Park 2014]

Protein in Mesocricetus auratus: studied in [Thorner 1973a]
Natural substrates and products in Mesocricetus auratus: ATP + glycerol -> ? (higher organisms: salvage of glycerol released upon lipolysis) [Thorner 1973a]
Substrates and products in Mesocricetus auratus: ATP + glycerol -> ADP + sn-glycerol 3-phosphate (enzyme can utilize only ATP as phosphoryl group donor) [Thorner 1973a]
Inhibitors (-) in Mesocricetus auratus: glycerol 3-phosphate [Thorner 1973a]
Localisation in Mesocricetus auratus: cytosol (described in the most tissues) [Thorner 1973a]
Source tissue in Mesocricetus auratus: intestine [Thorner 1973a]; liver [Thorner 1973a]; enzyme activity in various tissues [Thorner 1973a]
Thermal stability in Mesocricetus auratus: 60 °C (in presence of 10 mM glycerol and 1 mM EDTA almost all glycerol kinases can be heated for prolonged periods) [Thorner 1973a]; 70 °C [Thorner 1973a]
Storage in Mesocricetus auratus: -20°C, pH 5.0, partially purified enzymes have half-lives of several weeks to months [Thorner 1973a]

Protein in Mycobacterium sp.: 607 [Thorner 1973a]
Substrates and products in Mycobacterium sp.: ATP + glycerol -> ADP + sn-glycerol 3-phosphate (enzyme can utilize only ATP as phosphoryl group donor) [Thorner 1973a]
Inhibitors (-) in Mycobacterium sp.: glycerol 3-phosphate [Thorner 1973a]
Localisation in Mycobacterium sp.: cytosol (described in the most tissues) [Thorner 1973a]
Source tissue in Mycobacterium sp.: enzyme activity in various tissues [Thorner 1973a]
pH optimum in Mycobacterium sp.: 7-7.5 [Thorner 1973a]
pH stability in Mycobacterium sp.: 6-9 (30°C, in presence of glycerol, completely stable for 30 min) [Thorner 1973a]
Thermal stability in Mycobacterium sp.: enzyme is quite heat labile [Thorner 1973a]; 60 °C (in presence of 10 mM glycerol and 1 mM EDTA almost all glycerol kinases can be heated for prolonged periods) [Thorner 1973a]; 70 °C [Thorner 1973a]
Stability in Mycobacterium sp.: glycerol affords considerable stabilization at the unfavorable pH values [Thorner 1973a]

Protein in Trypanosoma brucei brucei: GK (Q9NJP9) [Kralova 2000, Ohashi-Suzuki 2011]
Substrates and products in Trypanosoma brucei brucei: ADP + sn-glycerol 3-phosphate <=> ATP + glycerol [Ohashi-Suzuki 2011]; ATP + glycerol <=> ADP + sn-glycerol 3-phosphate [Ohashi-Suzuki 2011]
Inhibitors (-) in Trypanosoma brucei brucei: glycerol (inhibitor of the glycerol kinase reverse reaction) [Ohashi-Suzuki 2011]
KM in Trypanosoma brucei brucei: 0.37 mM for ADP (in 0.1 M MOPS buffer (pH 6.8) containing 1 mM EDTA, 5 mM MgSO4, temperature not specified in the publication) [Ohashi-Suzuki 2011]; 1.13 mM for sn-glycerol 3-phosphate (in 0.1 M MOPS buffer (pH 6.8) containing 1 mM EDTA, 5 mM MgSO4, temperature not specified in the publication) [Ohashi-Suzuki 2011]
Localisation in Trypanosoma brucei brucei: glycosome [Ohashi-Suzuki 2011]
Subunits in Trypanosoma brucei brucei: x * 50000, SDS-PAGE [Ohashi-Suzuki 2011]
Molecular weight in Trypanosoma brucei brucei: 50000 Da (x * 50000, SDS-PAGE) [Ohashi-Suzuki 2011]
Cloning in Trypanosoma brucei brucei: expressed in Escherichia coli [Ohashi-Suzuki 2011]
Purification in Trypanosoma brucei brucei: nickel affinity column chromatography [Ohashi-Suzuki 2011]

Protein in Synechocystis sp. PCC 6803: glpK (P74260) [Sivaramakrishnan 2018]
Natural substrates and products in Synechocystis sp. PCC 6803: ATP + glycerol -> ADP + sn-glycerol 3-phosphate [Sivaramakrishnan 2018]
Metals and ions in Synechocystis sp. PCC 6803: Mg2+ (required) [Sivaramakrishnan 2018]
Specific activity in Synechocystis sp. PCC 6803: 2.4 µmol/min/mg (recombinant enzyme-overexpressing and phenol-treated Synechocystis sp. PCC 6803, pH and temperature not specified in the publication) [Sivaramakrishnan 2018]
Function in Synechocystis sp. PCC 6803: malfunction (overexpression of glycerol kinase under oxidative stress with glycerol supplementation leads to enhancement of lipid production in Synechocystis sp. PCC 6803) [Sivaramakrishnan 2018]
Expression in Synechocystis sp. PCC 6803: down-regulated (phenol treatment increases the glycerol kinase activity in the overexpressing strains whereas increasing concentrations of phenol decrease the glycerol kinase activity in the wild-type strain) [Sivaramakrishnan 2018]; up-regulated (RT-PCR analysis reveals that the expression of glpK is upregulated from 1.3 to 2.4 and from 1.89 to 3.64fold after phenol treatment and glycerol supplementation, respectively, overview. Phenol treatment increases the glycerol kinase activity in the overexpressing strains whereas increasing concentrations of phenol decrease the glycerol kinase activity in the wild-type strain) [Sivaramakrishnan 2018]
Variants in Synechocystis sp. PCC 6803: overexpression of glycerol kinase under oxidative stress with glycerol supplementation leads to enhancement of lipid production in Synechocystis sp. PCC 6803 [Sivaramakrishnan 2018]
Cloning in Synechocystis sp. PCC 6803: gene slr1672 or glpK, recombinant overexpression in Synechocystis sp. PCC 6803, subcloning in Escherichia coli strain DH5alpha, quantitative RT-PCR enzyme expression analysis [Sivaramakrishnan 2018]
Names used in Synechocystis sp. PCC 6803: GLPK [Sivaramakrishnan 2018]; slr1672 [Sivaramakrishnan 2018]

Protein in Oryctolagus cuniculus: studied in [Thorner 1973a]
Substrates and products in Oryctolagus cuniculus: ATP + glycerol -> ADP + sn-glycerol 3-phosphate (enzyme can utilize only ATP as phosphoryl group donor) [Thorner 1973a]
Inhibitors (-) in Oryctolagus cuniculus: glycerol 3-phosphate [Thorner 1973a]
Localisation in Oryctolagus cuniculus: cytosol (described in the most tissues) [Thorner 1973a]
Source tissue in Oryctolagus cuniculus: adipose tissue (white and brown) [Thorner 1973a]; enzyme activity in various tissues [Thorner 1973a]; muscle [Thorner 1973a]; spermatozoon [Thorner 1973a]
Thermal stability in Oryctolagus cuniculus: 60 °C (in presence of 10 mM glycerol and 1 mM EDTA almost all glycerol kinases can be heated for prolonged periods) [Thorner 1973a]; 70 °C [Thorner 1973a]

Protein in trout: studied in [Thorner 1973a]
Substrates and products in trout: ATP + glycerol -> ADP + sn-glycerol 3-phosphate (enzyme can utilize only ATP as phosphoryl group donor) [Thorner 1973a]
Inhibitors (-) in trout: glycerol 3-phosphate [Thorner 1973a]
Localisation in trout: cytosol (described in the most tissues) [Thorner 1973a]
Source tissue in trout: liver [Thorner 1973a]; enzyme activity in various tissues [Thorner 1973a]; muscle [Thorner 1973a]; spermatozoon [Thorner 1973a]
Thermal stability in trout: 60 °C (in presence of 10 mM glycerol and 1 mM EDTA almost all glycerol kinases can be heated for prolonged periods) [Thorner 1973a]; 70 °C [Thorner 1973a]

Protein in Osmerus mordax: rainbow smelt [Ditlecadet 2011]
Substrates and products in Osmerus mordax: ATP + glycerol <=> ADP + sn-glycerol 3-phosphate [Ditlecadet 2011]
Expression in Osmerus mordax: up-regulated (in ambient smelt, activity remains constant until April when it starts to increase significantly to reach a maximum in May at levels almost 25times higher than those recorded in November) [Ditlecadet 2011]
Source tissue in Osmerus mordax: blood [Ditlecadet 2011]; brain [Ditlecadet 2011]; gill [Ditlecadet 2011]; heart [Ditlecadet 2011]; liver [Ditlecadet 2011]; white muscle [Ditlecadet 2011]
Names used in Osmerus mordax: ATP:glycerol 3-phosphotransferase [Ditlecadet 2011]

Protein in Aspergillus fumigatus: AFUB_068560 (B0Y6Y4) (Aspergillus fumigatus) [Zhang 2018]
Natural substrates and products in Aspergillus fumigatus: ATP + glycerol -> ADP + sn-glycerol 3-phosphate [Zhang 2018]
Metals and ions in Aspergillus fumigatus: Mg2+ (required) [Zhang 2018]
Function in Aspergillus fumigatus: malfunction (overexpression of glycerol kinase GlcA bypasses the requirement of glycerol-3-phosphate dehydrogenase (EC 1.1.1.8), encoded by gene gfdA, in glucose media for colony growth. The DELTAgfdADELTAglcA double mutant shows an exacerbation of colony defects in both glucose and glycerol media) [Zhang 2018]; metabolism (glycerol 3-phosphate (G3P) can be synthesized by two classical pathways. The first pathway is catalyzed by an NAD-dependent glycerol 3-phosphate dehydrogenase converting dihydroxyacetone phosphate (DHAP) into G3P The second pathway is catalyzed by a glycerol kinase encoded by glcA converting glycerol to G3P) [Zhang 2018]; physiological function (glycerol plays an important role in the adaptation of fungi to various microenvironments and stressors, including heat shock, anoxic conditions and osmotic stress. Glycerol kinase GlcA coordinately adapts to various carbon sources and osmotic stress in Aspergillus fumigatus. It is suggested that glcA is required when glycerol is the sole carbon source, and gfdA is required when glucose is the sole carbon source, functional relationship between gfdA and glcA, overview) [Zhang 2018]
Variants in Aspergillus fumigatus: knockout glcA in the DELTAgfdA and the parental wild-type strain backgrounds. The glcA null mutant shows defects of growth and conidiation in glycerol media but not in glucose media, suggesting glcA is required when glycerol is the sole carbon source, and gfdA is required when glucose is the sole carbon source. The DELTAgfdADELTAglcA double mutant shows an exacerbation of colony defects in both glucose and glycerol media. In glucose medium, DELTAgfdADELTAglcA colonies are very small, and colonies are nearly undetectable colonies in the glycerol medium. Transformation of the full-length ORF sequence of glcA under the control of the constitutive promoter gpdA into the DELTAgfdA and reference strains, resulting in two glcA-overexpression strains, DELTAgfdAOE::glcA and wild-type OE::glcA. Overexpressed glcA is able to rescue growth defects associated with loss of gfdA. In comparison, wild-type OE::glcA still shows wild-type like colony phenotypes. Overexpression of glcA may result in the production of accumulated glycerol 3-phosphate (G3P), which allows colonies to bypass the requirement of gfdA to produce glycerol use in colony growth, indicating that the growth defects of gfdA null mutant might be due to absence of G3P rather than glycerol. In contrast, when glycerol is used as the sole carbon source, DELTAgfdAOE::glcA shows defective phenotypes similar to wild-type OE::glcA, indicating the overexpression of glcA may cause the production of accumulated G3P, which results in growth defects in glycerol media either in the presence or absence of gfdA [Zhang 2018]
Cloning in Aspergillus fumigatus: gene glcA, quantitative RT-PCR expression analysis [Zhang 2018]
Names used in Aspergillus fumigatus: AFUB_068560 [Zhang 2018]; glcA [Zhang 2018]

References:
[Thorner 1973a] Thorner, J.W.; Paulus, H. Glycerol and glycerate kinases (1973), The Enzymes,3rd ed. (Boyer,P. D. ,ed. ), 8, 487-508.
[Kasinathan 1984] Kasinathan, C.; Khuller, G.K. Phospholipid synthesizing enzymes of dermatophytes. III. Glycerol kinase of dermatophytes (1984), Lipids, 19, 289-293.
[Khuller 1983] Khuller, G.K.; Govindarajan, U.; Chinnaswamy, K. Glycerol kinase of Epidermophyton floccosum (1983), IRCS Med. Sci. Libr. Compend., 11, 889-890.
[Ramabrahmam 1983] Ramabrahmam, P.; Subrahmanyam, D. Mitochondrial glycerol kinase of Culex pipiens fatigans (1983), Insect Biochem., 13, 523-528.
[Nilsson 1989] Nilsson, A.; Thomson, K.S.; Adler, L. Purification and characterization of glycerol kinase in the salt-tolerant yeast Debaryomyces hansenii (1989), Biochim. Biophys. Acta, 991, 296-302.
[Darbon 1999] Darbon, E.; Ito, K.; Huang, H.S.; Yoshimoto, T.; Poncet, S.; Deutscher, J. Glycerol transport and phosphoenolpyruvate-dependent enzyme I- and HPr-catalysed phosphorylation of glycerol kinase in Thermus flavus (1999), Microbiology, 145, 3205-3212.
[Kralova 2000] Kralova, I.; Rigden, D.J.; Opperdoes, F.R.; Michels, P.A. Glycerol kinase of Trypanosoma brucei. Cloning, molecular characterization and mutagenesis (2000), Eur. J. Biochem., 267, 2323-2333.
[Sakasegawa 2001] Sakasegawa, S.I.; Takehara, H.; Yoshioka, I.; Takahashi, M.; Kagimoto, Y.; Misaki, H.; Sakuraba, H.; Ohshima, T. Increasing the thermostability of Flavobacterium meningosepticum glycerol kinase by changing Ser329 to Asp in the subunit interface region (2001), Protein Eng., 14, 663-667.
[Sakasegawa 2002] Sakasegawa, S.I.; Takehara, H.; Yoshioka, I.; Misaki, H.; Sakuraba, H.; Ohshima, T. Stabilization of Flavobacterium meningosepticum glycerol kinase by introduction of a hydrogen bond (2002), Biosci. Biotechnol. Biochem., 66, 1374-1377.
[Huang 1997] Huang, H.S.; Yoshida, T.; Meng, Y.; Kabashima, T.; Ito, K.; Nishiya, Y.; Kawamura, Y.; Yoshimoto, T. Purification and characterization of thermostable glycerol kinase from Thermus flavus (1997), J. Ferment. Bioeng., 83, 328-332.
[Sakasegawa 1998] Sakasegawa, S.I.; Yoshioka, I.; Koga, S.; Takahashi, M.; Matsumoto, K.; Misaki, H.; Ohshima, T. A novel glycerol kinase from Flavobacterium meningosepticum: characterization, gene cloning and primary structure (1998), Biosci. Biotechnol. Biochem., 62, 2388-2395.
[Schnick 2009] Schnick, C.; Polley, S.D.; Fivelman, Q.L.; Ranford-Cartwright, L.C.; Wilkinson, S.R.; Brannigan, J.A.; Wilkinson, A.J.; Baker, D.A. Structure and non-essential function of glycerol kinase in Plasmodium falciparum blood stages (2009), Mol. Microbiol., 71, 533-545.
[Ditlecadet 2011] Ditlecadet, D.; Short, C.E.; Driedzic, W.R. Glycerol loss to water exceeds glycerol catabolism via glycerol kinase in freeze-resistant rainbow smelt (Osmerus mordax) (2011), Am. J. Physiol. Regul. Integr. Comp. Physiol., 300, R674-R684.
[Ohashi-Suzuki 2011] Ohashi-Suzuki, M.; Yabu, Y.; Ohshima, S.; Nakamura, K.; Kido, Y.; Sakamoto, K.; Kita, K.; Ohta, N.; Suzuki, T. Differential kinetic activities of glycerol kinase among African trypanosome species: phylogenetic and therapeutic implications (2011), J. Vet. Med. Sci., 73, 615-621.
[Park 2014] Park, Y.; Kim, Y. A specific glycerol kinase induces rapid cold hardening of the diamondback moth, Plutella xylostella (2014), J. Insect Physiol., 67, 56-63.
[Balogun 2017] Balogun, E.O.; Inaoka, D.K.; Shiba, T.; Tokuoka, S.M.; Tokumasu, F.; Sakamoto, K.; Kido, Y.; Michels, P.A.M.; Watanabe, Y.I.; Harada, S.; Kita, K. Glycerol kinase of African trypanosomes possesses an intrinsic phosphatase activity (2017), Biochim. Biophys. Acta, 1861, 2830-2842 .
[Sivaramakrishnan 2018] Sivaramakrishnan, R.; Incharoensakdi, A. Enhancement of lipid production in Synechocystis sp. PCC 6803 overexpressing glycerol kinase under oxidative stress with glycerol supplementation (2018), Biores. Technol., 267, 532-540 .
[Zhang 2018] Zhang, C.; Meng, X.; Gu, H.; Ma, Z.; Lu, L. Predicted glycerol 3-phosphate dehydrogenase homologs and the glycerol kinase GlcA coordinately adapt to various carbon sources and osmotic stress in Aspergillus fumigatus (2018), G3 (Bethesda), 8, 2291-2299 .
[Bellerose 2019] Bellerose, M.M.; Baek, S.H.; Huang, C.C.; Moss, C.E.; Koh, E.I.; Proulx, M.K.; Smith, C.M.; Baker, R.E.; Lee, J.S.; Eum, S.; Shin, S.J.; Cho, S.N.; Murray, M.; Sassetti, C.M. Common variants in the glycerol kinase gene reduce tuberculosis drug efficacy (2019), mBio, 10, e00663-19 .